benzanthrone
Danio rerio, Comparative Toxicogenomics Database, MeSH C012768

Benzanthrone results in increased expression of mRNA:
- ahr2, ahrrb, arg2, cited2, ctsl.1, cxcr4b, cyp1c1, cyp1c2, fgf7, gstp1.1, igfbp1a, nfe2l1a, sult6b1, wfikkn1 (PMID 26141390)

Benzanthrone results in decreased expression of mRNA:
- ahr1b, crygm2d11, gngt2b, hif1al2, klf9, myca, opn1lw1, opn1sw1, opn1sw2, RAX2, rs1a (PMID 26141390)

Interactions in context:
- AHR2 affects the reaction [benzanthrone results in increased expression of ARG2 mRNA] (PMID 26141390)
- AHR2 affects the reaction [benzanthrone results in increased expression of GSTP2 mRNA] (PMID 26141390)
- AHR2 affects the reaction [benzanthrone results in increased expression of IGFBP1A mRNA] (PMID 26141390)
- AHR2 affects the susceptibility to benzanthrone (PMID 26141390)
- benzanthrone binds to and results in increased activity of AHR2 protein (PMID 26141390)

Effects on cell and tissue processes:
- [benzanthrone affects larval development] which affects axis specification, in Body Regions (PMID 29094189)
- [benzanthrone affects larval development] which affects brain development, in Body Regions (PMID 29094189)
- [benzanthrone affects larval development] which affects caudal fin development, in Body Regions (PMID 29094189)
- benzanthrone affects chemosensory behavior, in Embryo, Nonmammalian (PMID 29094189)
- [benzanthrone affects larval behavior] which affects chemosensory behavior (PMID 29094189)
- benzanthrone affects embryo development, in Embryo, Nonmammalian (PMID 29094189)
- AHR2 affects the reaction [benzanthrone results in decreased embryonic body morphogenesis], in Embryo, Nonmammalian (PMID 26141390)
- benzanthrone results in decreased embryonic body morphogenesis, in Embryo, Nonmammalian (PMID 26141390)
- [benzanthrone affects larval development] which affects eye development, in Body Regions (PMID 29094189)
- benzanthrone affects larval behavior (PMID 29094189)
- [benzanthrone affects larval behavior] which affects optomotor response (PMID 29094189)
- benzanthrone affects larval development, in Body Regions (PMID 29094189)
- benzanthrone affects larval development, in Yolk Sac (PMID 29094189)
- benzanthrone affects larval development, in Jaw (PMID 29094189)
- [benzanthrone affects larval development] which affects otolith development, in Body Regions (PMID 29094189)
- [benzanthrone affects larval development] which affects pectoral fin development, in Body Regions (PMID 29094189)
- [benzanthrone affects larval development] which affects pericardium development, in Body Regions (PMID 29094189)
- [benzanthrone affects larval development] which affects somite development, in Body Regions (PMID 29094189)
- [benzanthrone affects larval development] which affects swimming behavior, in Body Regions (PMID 29094189)
- benzanthrone affects optomotor response, in Embryo, Nonmammalian (PMID 29094189)
